Pathway figure: MiR-2392 in driving SARS-CoV-2 infection
Paper: Role of miR-2392 in driving SARS-CoV-2 infection. J. Tyson McDonald, et al. Cell Rep. 2021 Oct 19;37(3):109839-109839. PMC8481092, F1
Candidate Homo sapiens genes, from OCR of the figure and alias matching: APP, PFKFB4, RHO, PKM, MT-ND2, MT-ND4, MIR2392

Caption: Key miRNA signature as predicted from bronchial alveolar lavage fluid (BALF) RNA-seq data in patients with COVID-19(A) Predicted upstream regulators determined by IPA consistent with the transcriptional response from differentially expressed genes (FDR < 0.05; outer ring) in patients (n = 13). Eight miRNAs were among the key regulators in response to COVID-19 (inner ring).(B) Major biological responses from dysregulation of this eight-miRNA signature drive immune- and inflammatory-related pathways, as well as mitochondrial dysfunction determined by IPA.(C) Pathway regulation by miR-2392 from BALF RNA-seq data determined by IPA.
